MNXR116906: RXN-11400.c

Reaction: 9'-cis-neurosporene = 7,9,9'-tri-cis-neurosporene
Mass and charge balanced.
EC numbers: 5.2.1; 5.2.1.-

The same reaction in each source database:
- MetaCyc RXN-11400: 7,9,9'-cis-neurosporene => 9'-cis-neurosporene
- ModelSEED rxn21783 (RXN-11400.c): 7,9,9'-tricis-Neurosporene = 9'-cis-neurosporene
